Kinetic measurements of one enzymatic reaction
Comamonas testosteroni: 3alpha-hydroxysteroid dehydrogenase (B-specific) (EC 1.1.1.50).
  - forward direction; pH 7; Vmax 1.05e-05 mol s^-1 g^-1, concentration(NADH) 0.0002 M, Km(Metyrapone) 0.00061 M
  - reverse direction; pH 8.9; Km(2-Methyl-1,2-bis(3-pyridyl)-1-propanol) 0.0021 M, Vmax 8.333e-07 mol s^-1 g^-1, concentration(NAD+) 0.0002 M
Comamonas testosteroni: 3alpha-hydroxysteroid dehydrogenase (B-specific) (EC 1.1.1.50), hsdA (P80702). Source: Functional expression, purification, and characterization of 3alpha-hydroxysteroid dehydrogenase/carbonyl reductase from Comamonas testosteroni (PMID 10833462).
  - forward direction; recombinant; pH 7; Km(Metyrapone) 0.001882 M, concentration(NADH) 0.0002 M, Vmax 0.06638 mol s^-1 g^-1
Pseudomonas sp.: 3alpha-hydroxysteroid dehydrogenase (B-specific) (EC 1.1.1.50).
  - forward direction; pH 7; Vmax 1e-05 mol s^-1 g^-1, concentration(NADH) 0.0002 M, Km(Metyrapone) 0.00063 M

Reaction: NADH + H+ + Metyrapone <-> NAD+ + 2-Methyl-1,2-bis(3-pyridyl)-1-propanol (SABIO-RK)
MetaNetX Reaction: MNXR172504